MRPS12: pathway-derived functional interactions
Reactome functional interaction network. Organism: Homo sapiens.

MRPS12 acts on [catalysis, same complex, shared input] GADD45GIP1, MRPL1, MRPL10, MRPL11, MRPL12, MRPL13, MRPL14, MRPL15, MRPL16, MRPL17, MRPL18, MRPL19, MRPL2, MRPL20, MRPL21, MRPL22, MRPL23, MRPL24, MRPL27, MRPL28, MRPL3, MRPL30, MRPL32, MRPL33, MRPL34, MRPL35, MRPL36, MRPL37, MRPL38, MRPL39, MRPL4, MRPL40, MRPL41, MRPL42, MRPL43, MRPL44, MRPL45, MRPL46, MRPL47, MRPL48, MRPL49, MRPL50, MRPL51, MRPL52, MRPL53, MRPL54, MRPL55, MRPL57, MRPL58, MRPL9, OXA1L.
MRPS12 is functionally linked, without direction, to [same complex, shared input] GFM1, GFM2, MRRF, MTIF2, MTIF3, MTRF1L, TUFM.
MRPS12 is functionally linked, without direction, to [same complex] AURKAIP1, CHCHD1, DAP3, ERAL1, KGD4, MRPS10, MRPS11, MRPS14, MRPS15, MRPS16, MRPS17, MRPS18A, MRPS18B, MRPS18C, MRPS2, MRPS21, MRPS22, MRPS23, MRPS24, MRPS25, MRPS26, MRPS27, MRPS28, MRPS30, MRPS31, MRPS33, MRPS34, MRPS35, MRPS5, MRPS6, MRPS7, MRPS9, PTCD3.